A drug

[Properties]
* Formula: (C683H1061N197O208S10)2
* Exact mass: 31341.1418
* Mol weight: 31361.20
* Type: Peptide
* Sequence: STGSKQRSQN RSKTPKNQEA LRMANVAENS SSDQRQACKK HELYVSFRDL GWQDWIIAPE GYAAYYCEGE CAFPLNSYMN ATNHAIVQTL VHFINPETVP KPCCAPTQLN AISVLYFDDS SNVILKKYRN MVVRACGCH

[Efficacy]
* Osteoinductive

This drug is Eptotermin alfa (INN).
KEGG drug D07437
Also called: Osigraft (TN)

[Classification]
* Anatomical Therapeutic Chemical (ATC) classification > M MUSCULO-SKELETAL SYSTEM > M05 DRUGS FOR TREATMENT OF BONE DISEASES > M05B DRUGS AFFECTING BONE STRUCTURE AND MINERALIZATION > M05BC Bone morphogenetic proteins > M05BC02 Eptotermin alfa

[Comment]
* ATC code: M05BC02

[Cross-references]
* CAS: 129805-33-0
* PubChem: 51091769
